# Spectinomycin Action Pathway (SMP0000258, PW000356)

Organism: Homo sapiens
Category: Metabolite Pathway / Drug Action

## Steps
1. Adenosine triphosphate => Adenosine monophosphate + Pyrophosphate

## Regulation
Inhibition (-): Spectinomycin [Cytoplasm]; Bacterial Ribosome (rplS) [Cytoplasm]; Spectinomycin inhibits Bacterial Ribosome

## Linked pathways
Spectinomycin inhibits Bacterial Ribosome

## Proteins
Bacterial Ribosome (rplS, P0A7K6)

## Metabolites
Adenosine monophosphate; Adenosine triphosphate; Pyrophosphate; Spectinomycin

## Description
Spectinomycin (also named Togamycin or Trobicin) is an aminocyclitol antibiotic for the treatment of gonorrhea infections such as penicillin-resistant Neisseria gonorrhoeae (experimental studies shows that spectinomycin equips with bacteriostatic effect against most Neisseria gonorrhoeae strains). It is produced from Streptomyces spectabilis, which is a soil microorganism. Spectinomycin reversibly interferes with the interaction between mRNA and the bacterial 30S ribosomal subunit. It is structurally similar to aminoglycosides, but does not cause misreading of mRNA. It is structurally similar to aminoglycosides, but does not cause misreading of mRNA.